Organism: Geobacillus thermodenitrificans (strain NG80-2)

Sub-pathway: L-valine from pyruvate
Step 2 of 4: Ketol-acid reductoisomerase (NADP(+)), gene ilvC (GTNG_2588), UniProt A4IRH9, EC 1.1.1.86
  (2R)-2,3-dihydroxy-3-methylbutanoate + NADP(+) = (2S)-2-acetolactate + NADPH + H(+) [RHEA:22068]
  (2R,3R)-2,3-dihydroxy-3-methylpentanoate + NADP(+) = (S)-2-ethyl-2-hydroxy-3-oxobutanoate + NADPH + H(+) [RHEA:13493]
  Cofactors: Mg(2+)
  Evidence for the pathway: by sequence model

Pathway: L-valine biosynthesis (amino-acid biosynthesis) in Geobacillus thermodenitrificans (strain NG80-2).
